Text mining of the figure suggests these Homo sapiens genes: WWP1, SMURF2, USP15, TRAF4, TTC3, CYLD, RNF111, RLIM, ITCH, USP4, USP9X, SMAD7, SMAD3, SMAD2, USP11, TRAF6, CBLB, OTUB1, TRIM33, NEDD4L, PJA1, TRIM62, WWP2, STUB1, TRIM63, MAP3K7, COPS5, TNFAIP3, USP18, NEDD4, SMAD1, SMAD6, SMAD9, SMAD4, FBXO30
Text mining of the figure suggests these Mus musculus genes: Wwp1, Smurf2, Usp15, Traf4, Ttc3, Cyld, Rnf111, Rlim, Itch, Usp4, Usp9x, Smad7, Smad3, Smad2, Usp11, Traf6, Cblb, Otub1, Trim33, Nedd4l, Pja1, Trim62, Wwp2, Stub1, Trim63, Map3k7, Cops5, Tnfaip3, Usp18, Smurf1, Nedd4, Smad1, Smad6, Smad9, Smad4, Fbxo30

Caption: A transcriptomic reprogramming of UPS components involved in TGF-β and BMP regulation prevails in muscle during brown bear hibernation. Scheme showing the E3s/DUBs enzymes regulation of brown bear vastus lateralis muscle transcripts involved in TGF-β and BMP signaling pathways and depicting (i) their relationships [,] and (ii) the difference in their expression levels between hibernation and activity periods. Red and green boxes indicate, respectively up- down-regulated genes during hibernation compared to the summer season, and white boxes indicate unchanged genes. Dashed lines show the SMAD-independent pathway and full lines the canonical signaling. Arrows indicate activation and bars inhibition. (n = 6 bears/season, the same individuals were sampled and analyzed in summer and winter, padj < |0.05|; ). SBEs: SMAD Binding Elements. Created with BioRender.com.
Paper: Concurrent BMP Signaling Maintenance and TGF-β Signaling Inhibition Is a Hallmark of Natural Resistance to Muscle Atrophy in the Hibernating Bear. Laura Cussonneau, et al. Cells. 2021 Aug;10(8):1873. PMC8393865, F3
Pathway figure: Concurrent BMP Signaling Maintenance and TGFB Signaling Inhibition Is a Hallmark of Natural Resistance to Muscle Atrophy in the Hibernating Bear
